ACE2 regulon
Candida glabrata CBS138, YEASTRACT+

Systematic name: CAGL0M04323g
Targets: 63 genes: 0 with DNA binding evidence, 63 with expression evidence, 0 with both
Sign: positive means that the factor raises the gene's expression

Proteomics - wt vs TF mutant (indirect evidence; PMID 15825152). Strain CBS138. Condition: Control. Genes negatively regulated (30):
ACO2, ALD5, ARO3, ASN2, CAGL0M09614g, CAGL0M14047g, CAR2, CRN1, CTA1, ENO1, ERG13, FBA1, GDI1, GPD1, HIS1, IMH1, KES1, LYS21, MET22, MET6, MTD1, NIT3, OYE2, PDC1, PFK2,
PGK1, RFA1, TRP2, TRP5, YDJ1

Proteomics - wt vs TF mutant (indirect evidence; PMID 15825152). Strain CBS138. Condition: Control. Genes positively regulated (27):
ACT1, AHP1, APT1, ATP16, ATP2, BMH1(B), CAGL0E04532g, CAGL0G07271g, CAGL0L05522g, CAGL0L12870g, CDC33, COF1, DSS4, EFB1, EGD2, FES1, LSP1, MNP1, NCE103, PUB1, PUP2, RPN10, RPS12, TIF34, TPI1,
TUB2, URA3

Proteomics - wt vs TF mutant (indirect evidence; PMID 15825152). Strain CBS138. Condition: Control. Genes regulated, sign not stated (2):
CAGL0A04829g, SEC28

Proteomics - wt vs TF mutant (indirect evidence; PMID 19941307). Strain CBS138. Condition: Gene suppresion with deoxycyclin. Genes positively regulated (2):
CTS1, EGT2

Proteomics - wt vs TF mutant (indirect evidence; PMID 19941307). Strain CBS138. Condition: Gene suppresion with deoxycyclin. Genes negatively regulated (2):
TAL1, TDH3
